RFWD2: innate immunity interactions
Curated in InnateDB. Organism: Homo sapiens.

RFWD2 interacts with ELAVL1 (physical association; RFWD2 rna). anti bait coimmunoprecipitation, epithelial cell, cervical cancer cell line, PMID 19322201
ZNF397 interacts with RFWD2 (physical association). anti tag coimmunoprecipitation, epithelial cell, embryonic kidney cell line, PMID 26186194